MNXR133992: reaction in the MetaNetX namespace

Reaction: N-Succinyl-L-tryptophan + H2O = succinate + L-tryptophan
Not balanced or not checked.
Compounds:
- N-Succinyl-L-tryptophan (MNXM164983; sabiorkM:24570)
- H2O (WATER; mnx:WATER), H2O, charge 0, SMILES [H]O[H]
- succinate (MNXM25; chebi:30031), C4H4O4, charge -2, SMILES O=C([O-])CCC(=O)[O-]
- L-tryptophan (MNXM741553; chebi:57912), C11H12N2O2, charge 0, SMILES [NH3+][C@@H](CC1=CNC2=C1C=CC=C2)C(=O)[O-]
EC numbers: 3.5.1

The same reaction in each source database:
- SABIO-RK 9780: H2O + N-Succinyl-L-tryptophan = L-Tryptophan + Succinate
